Dexamethasone (part 23 of 23)
Mus musculus, Comparative Toxicogenomics Database, MeSH D003907

- Rosiglitazone inhibits the reaction [[INS protein co-treated with 1-Methyl-3-isobutylxanthine co-treated with Dexamethasone] results in increased positive regulation of sequestering of triglyceride], in Mesenchymal Stem Cells, Cell Line, Tumor (PMID 29288687)
- Dexamethasone results in decreased positive regulation of stem cell differentiation, in Embryonic Stem Cells, Cells, Cultured (PMID 25786529)
- Dexamethasone inhibits the reaction [ovalbumin-alum results in increased positive regulation of T-helper 2 cell cytokine production], in Spleen, Lymphocytes (PMID 27884791)
- Dexamethasone inhibits the reaction [Lipopolysaccharides results in increased positive regulation of toll-like receptor 4 signaling pathway], in Macrophages, Cell Line (PMID 27568862)
- ANGPTL4 gene mutant form inhibits the reaction [Dexamethasone results in increased positive regulation of triglyceride biosynthetic process], in Liver (PMID 31053639)
- [Dexamethasone co-treated with 1-Methyl-3-isobutylxanthine co-treated with INS protein] results in increased positive regulation of triglyceride biosynthetic process, in 3T3-L1 Cells (PMID 26164185)
- Dexamethasone results in increased positive regulation of triglyceride biosynthetic process, in Liver (PMID 31053639)
- [nuciferine co-treated with Dexamethasone co-treated with 1-Methyl-3-isobutylxanthine co-treated with INS protein] results in increased positive regulation of triglyceride biosynthetic process, in 3T3-L1 Cells (PMID 26164185)
- nuciferine inhibits the reaction [[Dexamethasone co-treated with 1-Methyl-3-isobutylxanthine co-treated with INS protein] results in increased positive regulation of triglyceride biosynthetic process], in 3T3-L1 Cells (PMID 26164185)
- [pronuciferine co-treated with Dexamethasone co-treated with 1-Methyl-3-isobutylxanthine co-treated with INS protein] results in increased positive regulation of triglyceride biosynthetic process, in 3T3-L1 Cells (PMID 26164185)
- pronuciferine inhibits the reaction [[Dexamethasone co-treated with 1-Methyl-3-isobutylxanthine co-treated with INS protein] results in increased positive regulation of triglyceride biosynthetic process], in 3T3-L1 Cells (PMID 26164185)
- [Rosiglitazone co-treated with Dexamethasone co-treated with 1-Methyl-3-isobutylxanthine co-treated with INS protein] results in increased positive regulation of triglyceride biosynthetic process, in 3T3-L1 Cells (PMID 26164185)
- Rosiglitazone inhibits the reaction [[Dexamethasone co-treated with 1-Methyl-3-isobutylxanthine co-treated with INS protein] results in increased positive regulation of triglyceride biosynthetic process], in 3T3-L1 Cells (PMID 26164185)
- Dexamethasone inhibits the reaction [Lipopolysaccharides inhibits the reaction [Acetylcholine inhibits the reaction [Phenylephrine results in increased positive regulation of vasoconstriction]]], in Aorta (PMID 27568862)
- [Dexamethasone co-treated with 1-Methyl-3-isobutylxanthine co-treated with INS protein co-treated with Indomethacin] results in increased positive regulation of white fat cell proliferation, in Adipose Tissue, White, Cells, Cultured (PMID 27605626)
- KCNMA1 gene mutant form promotes the reaction [[Dexamethasone co-treated with 1-Methyl-3-isobutylxanthine co-treated with INS protein co-treated with Indomethacin] results in increased positive regulation of white fat cell proliferation], in Adipose Tissue, White, Cells, Cultured (PMID 27605626)
- paxilline inhibits the reaction [[Dexamethasone co-treated with 1-Methyl-3-isobutylxanthine co-treated with INS protein co-treated with Indomethacin] results in increased positive regulation of white fat cell proliferation], in Adipose Tissue, White, Cells, Cultured (PMID 27605626)
- Dexamethasone inhibits the reaction [[Lipopolysaccharides affects prostaglandin metabolic process] which results in increased abundance of Dinoprostone], in Lung (PMID 31860763)
- Dexamethasone inhibits the reaction [[Lipopolysaccharides results in increased prostaglandin secretion] which results in increased secretion of Dinoprostone], in Microglia, Cell Line, Transformed (PMID 37777167)
- Dexamethasone promotes the reaction [tianeptine results in increased protein modification process], in Liver (PMID 2818624)
- CDKN1A protein affects the reaction [Dexamethasone results in increased reactive oxygen species biosynthetic process], in Osteoblasts, Cell Line (PMID 28940008)
- Dexamethasone results in increased reactive oxygen species biosynthetic process, in Osteoblasts, Cell Line (PMID 28940008)
- [Dexamethasone co-treated with Curcumin] inhibits the reaction [[[Ovalbumin co-treated with lipopolysaccharide, Escherichia coli O111 B4] affects reactive oxygen species metabolic process] which results in increased abundance of Reactive Oxygen Species], in Lung (PMID 34998855)
- Dexamethasone inhibits the reaction [[[Ovalbumin co-treated with lipopolysaccharide, Escherichia coli O111 B4] affects reactive oxygen species metabolic process] which results in increased abundance of Reactive Oxygen Species], in Lung (PMID 34998855)
- Dexamethasone inhibits the reaction [[Paraquat affects reactive oxygen species metabolic process] which results in increased abundance of Reactive Oxygen Species], in Lung (PMID 21801858)
- Dexamethasone results in decreased regulation of blood pressure, in Cardiovascular System (PMID 15106802)
- Dexamethasone results in increased regulation of blood pressure, in Cardiovascular System (PMID 15050533, 18753797)
- NOS3 affects the reaction [Dexamethasone results in increased regulation of blood pressure], in Cardiovascular System (PMID 15050533)
- SGK1 affects the reaction [Dexamethasone results in increased regulation of blood pressure], in Cardiovascular System (PMID 18753797)
- Dexamethasone affects regulation of cell population proliferation, in Embryo, Mammalian, Fibroblasts (PMID 2615355)
- Dexamethasone inhibits the reaction [ultroser SF affects regulation of cell population proliferation], in Embryo, Mammalian, Fibroblasts (PMID 2615355)
- Dexamethasone affects regulation of cell size, in Thymocytes, Cells, Cultured (PMID 6319489)
- [1-Methyl-3-isobutylxanthine co-treated with Dexamethasone co-treated with INS protein] affects regulation of cellular metabolic process, in 3T3-L1 Cells (PMID 26820058)
- [Dexamethasone co-treated with 1-Methyl-3-isobutylxanthine co-treated with INS protein] affects regulation of glucose metabolic process, in 3T3-L1 Cells (PMID 26164185)
- nuciferine inhibits the reaction [[Dexamethasone co-treated with 1-Methyl-3-isobutylxanthine co-treated with INS protein] affects regulation of glucose metabolic process], in 3T3-L1 Cells (PMID 26164185)
- pronuciferine inhibits the reaction [[Dexamethasone co-treated with 1-Methyl-3-isobutylxanthine co-treated with INS protein] affects regulation of glucose metabolic process], in 3T3-L1 Cells (PMID 26164185)
- [Dexamethasone co-treated with 1-Methyl-3-isobutylxanthine co-treated with INS protein] affects regulation of lipid metabolic process, in 3T3-L1 Cells (PMID 26164185)
- nuciferine inhibits the reaction [[Dexamethasone co-treated with 1-Methyl-3-isobutylxanthine co-treated with INS protein] affects regulation of lipid metabolic process], in 3T3-L1 Cells (PMID 26164185)
- pronuciferine inhibits the reaction [[Dexamethasone co-treated with 1-Methyl-3-isobutylxanthine co-treated with INS protein] affects regulation of lipid metabolic process], in 3T3-L1 Cells (PMID 26164185)
- Dexamethasone affects regulation of mitochondrial membrane potential, in Thymus Gland, Hematopoietic Stem Cells (PMID 21569845)
- Dexamethasone affects regulation of mitochondrial membrane potential, in Thymus Gland, Thymocytes (PMID 16944584)
- Dexamethasone affects regulation of mitochondrial membrane potential, in 3T3-L1 Cells, Adipocytes, Mitochondria (PMID 37337224)
- dorsomorphin inhibits the reaction [tianhuang inhibits the reaction [Dexamethasone affects regulation of mitochondrial membrane potential]], in 3T3-L1 Cells, Adipocytes, Mitochondria (PMID 37337224)
- Ruthenium Red inhibits the reaction [tianhuang inhibits the reaction [Dexamethasone affects regulation of mitochondrial membrane potential]], in 3T3-L1 Cells, Adipocytes, Mitochondria (PMID 37337224)
- tianhuang inhibits the reaction [Dexamethasone affects regulation of mitochondrial membrane potential], in 3T3-L1 Cells, Adipocytes, Mitochondria (PMID 37337224)
- Dexamethasone inhibits the reaction [Tetradecanoylphorbol Acetate affects regulation of vascular permeability], in Ear (PMID 29458014)
- Dexamethasone inhibits the reaction [Lipopolysaccharides results in decreased response to acetylcholine], in Aorta (PMID 27568862)
- Dexamethasone results in increased skeletal muscle atrophy, in Muscle Fibers, Skeletal (PMID 33567340)
- PIK3R1 protein affects the reaction [Dexamethasone results in increased skeletal muscle atrophy], in Muscle Fibers, Skeletal (PMID 33567340)
- Ascorbic Acid inhibits the reaction [Dexamethasone results in decreased spermatogenesis], in Spermatocytes (PMID 30526067)
- Ascorbic Acid inhibits the reaction [Dexamethasone results in decreased spermatogenesis], in Spermatids (PMID 30526067)
- Dexamethasone results in decreased spermatogenesis, in Spermatocytes (PMID 30526067)
- Dexamethasone results in decreased spermatogenesis, in Spermatids (PMID 30526067)
- Ascorbic Acid inhibits the reaction [Dexamethasone results in decreased sperm motility], in Spermatozoa (PMID 30526067)
- Dexamethasone results in decreased sperm motility, in Spermatozoa (PMID 30526067)
- CDKN1A protein affects the reaction [Dexamethasone results in increased superoxide anion generation], in Osteoblasts, Cell Line (PMID 28940008)
- Dexamethasone inhibits the reaction [[[IL10 protein co-treated with Lipopolysaccharides] affects superoxide anion generation] which results in increased abundance of Superoxides], in Ascitic Fluid (PMID 37177863)
- Dexamethasone inhibits the reaction [[Lipopolysaccharides affects superoxide anion generation] which results in increased abundance of Superoxides], in Ascitic Fluid (PMID 37177863)
- Dexamethasone results in increased superoxide anion generation, in Osteoblasts, Cell Line (PMID 28940008)
- Dexamethasone inhibits the reaction [[IL10 protein co-treated with Lipopolysaccharides] results in decreased superoxide dismutase activity], in Spleen (PMID 37177863)
- Dexamethasone inhibits the reaction [[IL10 protein co-treated with Lipopolysaccharides] results in decreased superoxide dismutase activity], in Lung (PMID 37177863)
- Dexamethasone inhibits the reaction [lipopolysaccharide, E coli O55-B5 results in decreased superoxide dismutase activity], in Lung (PMID 30849337)
- Dexamethasone inhibits the reaction [lipopolysaccharide, Escherichia coli O111 B4 results in decreased superoxide dismutase activity], in Lung (PMID 30924981)
- Dexamethasone inhibits the reaction [Lipopolysaccharides results in decreased superoxide dismutase activity], in Lung (PMID 26363199, 31860763, 37177863)
- Dexamethasone inhibits the reaction [Lipopolysaccharides results in decreased superoxide dismutase activity], in Kidney (PMID 32687258)
- Dexamethasone inhibits the reaction [Lipopolysaccharides results in decreased superoxide dismutase activity], in Spleen (PMID 37177863)
- Dexamethasone inhibits the reaction [Lipopolysaccharides results in decreased superoxide dismutase activity], in Liver (PMID 37177863)
- [Dexamethasone co-treated with SB 239063] inhibits the reaction [[Air Pollutants results in increased abundance of Ozone] promotes the reaction [Ovalbumin results in increased T cell extravasation]], in Pulmonary Alveoli (PMID 24188200)
- Dexamethasone inhibits the reaction [Ovalbumin results in increased T cell extravasation], in Pulmonary Alveoli (PMID 24188200)
- Amiodarone inhibits the reaction [Dexamethasone results in increased testosterone 6-beta-hydroxylase activity], in Liver (PMID 25900201)
- Dexamethasone results in increased testosterone 6-beta-hydroxylase activity, in Liver (PMID 25900201)
- Ascorbic Acid inhibits the reaction [[Dexamethasone affects testosterone biosynthetic process] which results in decreased abundance of Testosterone], in Serum (PMID 30526067)
- Dexamethasone affects testosterone biosynthetic process, in Serum (PMID 30526067)
- [Dexamethasone affects testosterone biosynthetic process] which results in decreased abundance of Testosterone, in Serum (PMID 30526067)
- Dexamethasone results in decreased testosterone biosynthetic process, in Leydig Cells, Cell Line, Tumor (PMID 29902490)
- Mifepristone inhibits the reaction [Dexamethasone results in decreased testosterone biosynthetic process], in Leydig Cells, Cell Line, Tumor (PMID 29902490)
- Dexamethasone inhibits the reaction [Ovalbumin results in decreased T-helper 1 cell lineage commitment], in Nasal Mucosa (PMID 36350155)
- Dexamethasone inhibits the reaction [Ovalbumin results in increased T-helper 2 cell lineage commitment], in Nasal Mucosa (PMID 36350155)
- Dexamethasone results in decreased translation, in Muscles (PMID 23493372)
- Dexamethasone results in decreased translation, in Muscle, Skeletal (PMID 33567340)
- [1-Methyl-3-isobutylxanthine co-treated with Dexamethasone co-treated with INS protein co-treated with Indomethacin] results in increased triglyceride biosynthetic process, in 3T3-L1 Cells (PMID 30055130)
- 2-chloro-5-nitrobenzanilide inhibits the reaction [[Dexamethasone co-treated with INS1 protein co-treated with 1-Methyl-3-isobutylxanthine co-treated with perfluorooctanoic acid] results in increased triglyceride biosynthetic process], in 3T3-L1 Cells, Fibroblasts (PMID 29094436)
- [Amiodarone co-treated with Dexamethasone] results in increased triglyceride biosynthetic process, in Plasma (PMID 25900201)
- [bisphenol A co-treated with 1-Methyl-3-isobutylxanthine co-treated with Dexamethasone co-treated with INS protein] results in increased triglyceride biosynthetic process, in 3T3-L1 Cells (PMID 30665118)
- [Dexamethasone co-treated with INS1 protein co-treated with 1-Methyl-3-isobutylxanthine co-treated with perfluorooctanoic acid] results in increased triglyceride biosynthetic process, in 3T3-L1 Cells, Fibroblasts (PMID 29094436)
- Dexamethasone results in increased triglyceride biosynthetic process, in Adipose Tissue (PMID 23493372)
- Dexamethasone results in increased triglyceride biosynthetic process, in Liver (PMID 28292967)
- Dexamethasone results in increased triglyceride biosynthetic process, in Plasma (PMID 28292967)
- hispidulin inhibits the reaction [[1-Methyl-3-isobutylxanthine co-treated with Dexamethasone co-treated with INS protein co-treated with Indomethacin] results in increased triglyceride biosynthetic process], in 3T3-L1 Cells (PMID 30055130)
- [INS1 protein co-treated with Dexamethasone co-treated with 1-Methyl-3-isobutylxanthine] results in increased triglyceride biosynthetic process, in 3T3 Cells (PMID 24576443)
- [INS1 protein co-treated with Dexamethasone co-treated with 1-Methyl-3-isobutylxanthine] results in increased triglyceride biosynthetic process, in 3T3-L1 Cells (PMID 27163856)
- NR3C1 gene mutant form promotes the reaction [Dexamethasone results in increased triglyceride biosynthetic process], in Adipose Tissue (PMID 23493372)
- PIK3R1 protein affects the reaction [Dexamethasone results in increased triglyceride biosynthetic process], in Liver (PMID 28292967)
- PIK3R1 protein affects the reaction [Dexamethasone results in increased triglyceride biosynthetic process], in Plasma (PMID 28292967)
- Plant Extracts inhibits the reaction [[INS1 protein co-treated with Dexamethasone co-treated with 1-Methyl-3-isobutylxanthine] results in increased triglyceride biosynthetic process], in 3T3-L1 Cells (PMID 27163856)
- potassium chromate(VI) inhibits the reaction [[INS1 protein co-treated with Dexamethasone co-treated with 1-Methyl-3-isobutylxanthine] results in increased triglyceride biosynthetic process], in 3T3 Cells (PMID 24576443)
- Rosiglitazone promotes the reaction [[Dexamethasone co-treated with INS1 protein co-treated with 1-Methyl-3-isobutylxanthine] results in increased triglyceride biosynthetic process], in 3T3-L1 Cells, Fibroblasts (PMID 29094436)
- ANGPTL4 gene mutant form inhibits the reaction [Dexamethasone results in decreased triglyceride homeostasis], in Liver (PMID 31053639)
- ANGPTL4 gene mutant form inhibits the reaction [Dexamethasone results in decreased triglyceride homeostasis], in Plasma (PMID 31053639)
- ANGPTL4 gene mutant form inhibits the reaction [[Dexamethasone results in decreased triglyceride homeostasis] which results in increased abundance of Triglycerides], in Liver (PMID 31053639)
- ANGPTL4 gene mutant form inhibits the reaction [[Dexamethasone results in decreased triglyceride homeostasis] which results in increased abundance of Triglycerides], in Plasma (PMID 31053639)
- Dexamethasone results in decreased triglyceride homeostasis, in Liver (PMID 31053639)
- Dexamethasone results in decreased triglyceride homeostasis, in Plasma (PMID 31053639)
- [Dexamethasone results in decreased triglyceride homeostasis] which results in increased abundance of Triglycerides, in Liver (PMID 31053639)
- [Dexamethasone results in decreased triglyceride homeostasis] which results in increased abundance of Triglycerides, in Plasma (PMID 31053639)
- Protein Kinase Inhibitors inhibits the reaction [Dexamethasone results in decreased triglyceride homeostasis], in Liver (PMID 31053639)
- Protein Kinase Inhibitors inhibits the reaction [Dexamethasone results in decreased triglyceride homeostasis], in Plasma (PMID 31053639)
- Protein Kinase Inhibitors inhibits the reaction [[Dexamethasone results in decreased triglyceride homeostasis] which results in increased abundance of Triglycerides], in Liver (PMID 31053639)
- Protein Kinase Inhibitors inhibits the reaction [[Dexamethasone results in decreased triglyceride homeostasis] which results in increased abundance of Triglycerides], in Plasma (PMID 31053639)
- SPTLC2 protein promotes the reaction [Dexamethasone results in decreased triglyceride homeostasis], in Liver (PMID 31053639)
- SPTLC2 protein promotes the reaction [Dexamethasone results in decreased triglyceride homeostasis], in Plasma (PMID 31053639)
- SPTLC2 protein promotes the reaction [[Dexamethasone results in decreased triglyceride homeostasis] which results in increased abundance of Triglycerides], in Liver (PMID 31053639)
- SPTLC2 protein promotes the reaction [[Dexamethasone results in decreased triglyceride homeostasis] which results in increased abundance of Triglycerides], in Plasma (PMID 31053639)
- thermozymocidin inhibits the reaction [Dexamethasone results in decreased triglyceride homeostasis], in Liver (PMID 31053639)
- thermozymocidin inhibits the reaction [Dexamethasone results in decreased triglyceride homeostasis], in Plasma (PMID 31053639)
- thermozymocidin inhibits the reaction [[Dexamethasone results in decreased triglyceride homeostasis] which results in increased abundance of Triglycerides], in Liver (PMID 31053639)
- thermozymocidin inhibits the reaction [[Dexamethasone results in decreased triglyceride homeostasis] which results in increased abundance of Triglycerides], in Plasma (PMID 31053639)
- [1-Methyl-3-isobutylxanthine co-treated with Dexamethasone co-treated with INS protein] affects triglyceride metabolic process, in 3T3-L1 Cells (PMID 36708982)
- [[1-Methyl-3-isobutylxanthine co-treated with Dexamethasone co-treated with INS protein] affects triglyceride metabolic process] which results in increased abundance of Triglycerides, in 3T3-L1 Cells (PMID 36708982)
- [2-ethylhexyldiphenylphosphate co-treated with Dexamethasone co-treated with 1-Methyl-3-isobutylxanthine co-treated with INS1 protein] affects triglyceride metabolic process, in 3T3-L1 Cells (PMID 36764644)
- [[2-ethylhexyldiphenylphosphate co-treated with Dexamethasone co-treated with 1-Methyl-3-isobutylxanthine co-treated with INS1 protein] affects triglyceride metabolic process] which results in increased abundance of Triglycerides, in 3T3-L1 Cells (PMID 36764644)
- Chloroquine inhibits the reaction [Methylmercury Compounds promotes the reaction [[[1-Methyl-3-isobutylxanthine co-treated with Dexamethasone co-treated with INS protein] affects triglyceride metabolic process] which results in increased abundance of Triglycerides]], in 3T3-L1 Cells (PMID 36708982)
- Dexamethasone affects triglyceride metabolic process, in Liver (PMID 35589016)
- [Dexamethasone affects triglyceride metabolic process] which results in increased abundance of Triglycerides, in Liver (PMID 35589016)
- [Dexamethasone co-treated with 1-Methyl-3-isobutylxanthine co-treated with INS1 protein] affects triglyceride metabolic process, in 3T3-L1 Cells, Intracellular Space (PMID 34302803)
- [[Dexamethasone co-treated with 1-Methyl-3-isobutylxanthine co-treated with INS1 protein] affects triglyceride metabolic process] which results in increased abundance of Triglycerides, in 3T3-L1 Cells, Intracellular Space (PMID 34302803)
- Glycyrrhizic Acid inhibits the reaction [[[Dexamethasone co-treated with 1-Methyl-3-isobutylxanthine co-treated with INS1 protein] affects triglyceride metabolic process] which results in increased abundance of Triglycerides], in 3T3-L1 Cells, Intracellular Space (PMID 34302803)
- [INS1 protein co-treated with Dexamethasone co-treated with 1-Methyl-3-isobutylxanthine] affects triglyceride metabolic process, in 3T3-L1 Cells (PMID 30446312)
- [[INS1 protein co-treated with Dexamethasone co-treated with 1-Methyl-3-isobutylxanthine] affects triglyceride metabolic process] which results in increased abundance of Triglycerides, in 3T3-L1 Cells (PMID 30446312)
- Methylmercury Compounds promotes the reaction [[[1-Methyl-3-isobutylxanthine co-treated with Dexamethasone co-treated with INS protein] affects triglyceride metabolic process] which results in increased abundance of Triglycerides], in 3T3-L1 Cells (PMID 36708982)
- Mifepristone inhibits the reaction [[Dexamethasone affects triglyceride metabolic process] which results in increased abundance of Triglycerides], in Liver (PMID 35589016)
- MIR155 inhibits the reaction [[[2-ethylhexyldiphenylphosphate co-treated with Dexamethasone co-treated with 1-Methyl-3-isobutylxanthine co-treated with INS1 protein] affects triglyceride metabolic process] which results in increased abundance of Triglycerides], in 3T3-L1 Cells (PMID 36764644)
- rotenoisin A inhibits the reaction [[[INS1 protein co-treated with Dexamethasone co-treated with 1-Methyl-3-isobutylxanthine] affects triglyceride metabolic process] which results in increased abundance of Triglycerides], in 3T3-L1 Cells (PMID 30446312)
- Dexamethasone affects the reaction [[Lipopolysaccharides affects urea metabolic process] which results in increased abundance of Urea], in Serum (PMID 37177863)
- Dexamethasone inhibits the reaction [[[IL10 protein co-treated with Lipopolysaccharides] affects urea metabolic process] which results in increased abundance of Urea], in Serum (PMID 37177863)
- TLR4 protein affects the reaction [Dexamethasone inhibits the reaction [[[IL10 protein co-treated with Lipopolysaccharides] affects urea metabolic process] which results in increased abundance of Urea]], in Serum (PMID 37177863)
- TNFRSF1A protein affects the reaction [Dexamethasone inhibits the reaction [[[IL10 protein co-treated with Lipopolysaccharides] affects urea metabolic process] which results in increased abundance of Urea]], in Serum (PMID 37177863)
- [Dexamethasone co-treated with Ibuprofen] results in increased vacuole organization, in Jejunum (PMID 29222744)
- [Dexamethasone co-treated with 1-Methyl-3-isobutylxanthine co-treated with INS protein co-treated with Indomethacin co-treated with Rosiglitazone co-treated with Triiodothyronine] results in increased white fat cell differentiation, in Adipose Tissue, White, Cells, Cultured (PMID 27605626)
- [Dexamethasone co-treated with INS protein co-treated with 1-Methyl-3-isobutylxanthine] results in increased white fat cell differentiation, in 3T3-L1 Cells (PMID 30133442)
- [INS1 protein co-treated with Dexamethasone co-treated with 1-Methyl-3-isobutylxanthine] results in increased white fat cell differentiation, in 3T3-L1 Cells (PMID 26972250)
- [INS protein co-treated with Dexamethasone co-treated with 1-Methyl-3-isobutylxanthine co-treated with Rosiglitazone co-treated with Indomethacin] results in increased white fat cell differentiation, in 3T3-L1 Cells (PMID 33412187)
- (+)-JQ1 compound inhibits the reaction [[INS1 protein co-treated with Dexamethasone co-treated with 1-Methyl-3-isobutylxanthine] results in increased white fat cell differentiation], in 3T3-L1 Cells (PMID 26972250)
- (+)-JQ1 compound inhibits the reaction [Rosiglitazone promotes the reaction [[INS1 protein co-treated with Dexamethasone co-treated with 1-Methyl-3-isobutylxanthine] results in increased white fat cell differentiation]], in 3T3-L1 Cells (PMID 26972250)
- KCNMA1 gene mutant form promotes the reaction [[Dexamethasone co-treated with 1-Methyl-3-isobutylxanthine co-treated with INS protein co-treated with Indomethacin co-treated with Rosiglitazone co-treated with Triiodothyronine] results in increased white fat cell differentiation], in Adipose Tissue, White, Cells, Cultured (PMID 27605626)
- Rifampin inhibits the reaction [[INS protein co-treated with Dexamethasone co-treated with 1-Methyl-3-isobutylxanthine co-treated with Rosiglitazone co-treated with Indomethacin] results in increased white fat cell differentiation], in 3T3-L1 Cells (PMID 33412187)
- Rosiglitazone promotes the reaction [[INS1 protein co-treated with Dexamethasone co-treated with 1-Methyl-3-isobutylxanthine] results in increased white fat cell differentiation], in 3T3-L1 Cells (PMID 26972250)
- STAT5B protein promotes the reaction [[INS1 protein co-treated with Dexamethasone co-treated with 1-Methyl-3-isobutylxanthine] results in increased white fat cell differentiation], in 3T3-L1 Cells (PMID 26972250)
- Dexamethasone results in increased xenobiotic metabolic process, in Liver (PMID 19903449)
- Dexamethasone results in increased xenobiotic metabolic process, in Intestines, Microsomes (PMID 12695342)
- [Dexamethasone results in increased xenobiotic metabolic process] which results in decreased alkylation of 7-methoxyresorufin, in Liver (PMID 19903449)
- [Dexamethasone results in increased xenobiotic metabolic process] which results in decreased alkylation of benzyloxyresorufin, in Liver (PMID 19903449)
- [Dexamethasone results in increased xenobiotic metabolic process] which results in increased chemical synthesis of 1-hydroxymethylmidazolam, in Intestines, Microsomes (PMID 12695342)
- [Dexamethasone results in increased xenobiotic metabolic process] which results in increased chemical synthesis of 4-hydroxymidazolam, in Intestines, Microsomes (PMID 12695342)
- [Dexamethasone results in increased xenobiotic metabolic process] which results in increased hydroxylation of Midazolam, in Intestines, Microsomes (PMID 12695342)
- [Dexamethasone co-treated with Curcumin] inhibits the reaction [[[Ovalbumin co-treated with lipopolysaccharide, Escherichia coli O111 B4] affects xenobiotic transport] which results in increased transport of Propidium], in Lung (PMID 34998855)
